Simplified illustration of GA metabolism and signaling pathways in rice
Gibberellin Metabolism and Signaling: Targets for Improving Agronomic Performance of Crops. Shaopei Gao, et al. Plant Cell Physiol. 2020 Nov;61(11):1902-1911. PMC7758032, F1

A simplified illustration of GA metabolism and signaling pathways in rice. GA biosynthesis starts from GGDP in the plastid and a portion of it is catabolized to inactive forms. Bioactive GAs are perceived by the soluble GA receptor GID1. DELLA protein acts as a negative regulator of the GA responses. In the GA signaling pathway, GA causes the destruction of DELLAs via the 26S proteasome machinery, resulting in GA responses. CDP, ent-copalyl diphosphate; CPS, ent-copalyl diphosphate synthase; GA2ox, GA2 oxidase; GA3ox, GA3 oxidase; GA20ox, GA20 oxidase; GGDP, geranylgeranyl diphosphate; KAO, ent-kaurenoic acid oxidase; KO, ent-kaurene oxidase; KS, ent-kaurene synthase; Ub, ubiquitin.

Automatic matches of the figure's words to Homo sapiens gene names (unchecked): CUX1, NPPA, NT5E, MEOX2, ETFA, KITLG
